Target: KIR3DL2
Organism: Homo sapiens
Identifier: P43630
Protein name: Killer cell immunoglobulin-like receptor 3DL2

Regulation collected from pathway and interaction resources:
1. HLA-A (HLA class I histocompatibility antigen, A alpha chain) activates KIR3DL2 [CellTalkDB, Fantom5, HINT, HPMR, HPRD, ICELLNET, KEGG, Ramilowski2015, STRING, Wang, connectomeDB2020, iTALK; PMID 15719024, 25033772, 8617928, 8760804, 24018270, 25480565]
2. HLA-B (HLA class I histocompatibility antigen, B alpha chain) activates KIR3DL2 [CellChatDB, CellPhoneDB, CellTalkDB, Cellinker, ICELLNET, KEGG, Wang, connectomeDB2020; PMID 28484462, 23804219, 23440420, 17407096, 23857132]
3. HLA-F (HLA class I histocompatibility antigen, alpha chain F) activates KIR3DL2 [CellChatDB, CellPhoneDB, HINT, ICELLNET, IntAct, LRdb, Wang, connectomeDB2020; PMID 28484462, 27455421, 24018270]
4. TAFA2 (Chemokine-like protein TAFA-2) acts on KIR3DL2 [ICELLNET; PMID 36178190]
5. Signalling regulators without a cited paper, each activates KIR3DL2: HLA-C, HLA-E [Wang]; HLA-G [KEGG, Wang]
6. E2F4 (Transcription factor E2F4) regulates transcription of KIR3DL2 [HTRIdb; PMID 17531812]

Intercellular roles and location: adhesion, cell adhesion, cell surface, extracellular, intracellular, plasma membrane, plasma membrane transmembrane, receptor, transmembrane